MNXR174763: monosaccharide-transporting ATPase

Reaction: H(+) [side 1] + 2-deoxy-2-fluoro-beta-D-galactose [side 1] + ADP [side 1] + phosphate [side 1] = 2-deoxy-2-fluoro-beta-D-galactose [side 2] + ATP [side 1] + H2O [side 1]
Mass and charge balanced. Transport between compartments.
EC numbers: 3.6.3.17 (Transferred entry: 7.5.2.8)

The same reaction in each source database:
- ModelSEED rxn18441 (monosaccharide-transporting ATPase; 3.6.3.17-RXN.ce.metaexp.CPD0-1297_CPD0-1297; ATP phosphohydrolase (monosaccharide-importing)): H2O [inside] + ATP [inside] + 2-deoxy-2-fluoro-beta-D-galactopyranosyl fluoride [outside] = ADP [inside] + Phosphate [inside] + H+ [inside] + 2-deoxy-2-fluoro-beta-D-galactopyranosyl fluoride [inside]
